microRNA: hsa-miR-4290
Species: Homo sapiens
Database: miRTarBase
Content: experimentally tested microRNA to target interactions; genes are those of the organism named

Weak evidence from HITS-CLIP, PMID 19536157 (25):
- ANKMY1 (ankyrin repeat and MYND domain containing 1)
- APC2 (APC regulator of Wnt signaling pathway 2)
- BCL2L13 (BCL2 like 13)
- C1D (C1D nuclear receptor corepressor)
- CAPN6 (calpain 6)
- CRCP (CGRP receptor component)
- CYB561D1 (cytochrome b561 family member D1)
- CYP27B1 (cytochrome P450 family 27 subfamily B member 1)
- HIVEP3 (HIVEP zinc finger 3)
- HOXB8 (homeobox B8)
- IMP4 (IMP U3 small nucleolar ribonucleoprotein 4)
- KCNH1 (potassium voltage-gated channel subfamily H member 1)
- LRSAM1 (leucine rich repeat and sterile alpha motif containing 1)
- MAPKBP1 (mitogen-activated protein kinase binding protein 1)
- NUDT16 (nudix hydrolase 16)
- RGS6 (regulator of G protein signaling 6)
- SEPTIN5 (septin 5)
- SHISA4 (shisa family member 4)
- SPOCD1 (SPOC domain containing 1)
- SREBF1 (sterol regulatory element binding transcription factor 1)
- UTP4 (UTP4 small subunit processome component)
- WDPCP (WD repeat containing planar cell polarity effector)
- ZBTB46 (zinc finger and BTB domain containing 46)
- ZBTB7B (zinc finger and BTB domain containing 7B)
- ZCCHC24 (zinc finger CCHC-type containing 24)

Weak evidence from HITS-CLIP, PMID 23313552 (6):
- ABCG8 (ATP binding cassette subfamily G member 8)
- CDK9 (cyclin dependent kinase 9)
- CLIC4 (CLIC family member 4)
- EIF2B2 (eukaryotic translation initiation factor 2B subunit beta)
- MRPS21 (mitochondrial ribosomal protein S21)
- ZNF383 (zinc finger protein 383)

Weak evidence from HITS-CLIP, PMID 23824327 (28):
- CNOT6L (CCR4-NOT transcription complex subunit 6 like)
- CTIF (cap binding complex dependent translation initiation factor)
- DENND5B (DENN domain containing 5B)
- DSN1 (DSN1 component of MIS12 kinetochore complex)
- DUSP4 (dual specificity phosphatase 4)
- ESR1 (estrogen receptor 1)
- GPR26 (G protein-coupled receptor 26)
- GPR45 (G protein-coupled receptor 45)
- GTPBP10 (GTP binding protein 10)
- HOXA13 (homeobox A13)
- HS3ST1 (heparan sulfate-glucosamine 3-sulfotransferase 1)
- KCNK12 (potassium two pore domain channel subfamily K member 12)
- LENG9 (leukocyte receptor cluster member 9)
- MAP3K9 (mitogen-activated protein kinase kinase kinase 9)
- NFASC (neurofascin)
- NRIP3 (nuclear receptor interacting protein 3)
- PHLDA3 (pleckstrin homology like domain family A member 3)
- PLEKHA6 (pleckstrin homology domain containing A6)
- PRLR (prolactin receptor)
- PRRC2B (proline rich coiled-coil 2B)
- RAB4A (RAB4A, member RAS oncogene family)
- RPL18A (ribosomal protein L18a)
- SACK1F (scaffolding CK1 anchoring protein F)
- TENM4 (teneurin transmembrane protein 4)
- TENT5B (terminal nucleotidyltransferase 5B)
- TEX9 (testis expressed 9)
- WFDC6 (WAP four-disulfide core domain 6)
- ZNF566 (zinc finger protein 566)

Weak evidence from HITS-CLIP, PMID 28735896 (1):
TMEM132B

Weak evidence from PAR-CLIP, PMID 20371350 (3):
- CRKL (CRK like proto-oncogene, adaptor protein)
- MMP17 (matrix metallopeptidase 17)
- SLC35H1 (solute carrier family 35 member H1)

Weak evidence from PAR-CLIP, PMID 22012620 (10):
- C6orf47 (chromosome 6 open reading frame 47)
- CEP72 (centrosomal protein 72)
- CMSS1 (cms1 ribosomal small subunit homolog)
- DROSHA (drosha ribonuclease III)
- FBXL19 (F-box and leucine rich repeat protein 19)
- HPR (haptoglobin-related protein)
- LEFTY1 (left-right determination factor 1)
- RAPGEF3 (Rap guanine nucleotide exchange factor 3)
- SLC66A2 (solute carrier family 66 member 2)
- TWNK (twinkle mtDNA helicase)

Weak evidence from PAR-CLIP, PMID 22291592 (2):
- ATP2B4 (ATPase plasma membrane Ca2+ transporting 4)
- SMAD3 (SMAD family member 3)

Weak evidence from PAR-CLIP, PMID 23446348 (2):
DCTN6, CSDC2

Weak evidence from PAR-CLIP, PMID 23592263 (9):
BCORL1, CDKN1A, GRINA, KCTD15, MTCH1, ORMDL1, SMYD1, TXNIP, VAV3

Weak evidence from PAR-CLIP, PMID 26701625 (2):
CDK2, CS

Weak evidence from PAR-CLIP, PMID 27292025 (6):
- ALDOA (aldolase, fructose-bisphosphate A)
- EPHA6 (EPH receptor A6)
- F3 (coagulation factor III, tissue factor)
- PAPLN (papilin, proteoglycan like sulfated glycoprotein)
- POFUT2 (protein O-fucosyltransferase 2)
- RTCB (RNA 2',3'-cyclic phosphate and 5'-OH ligase)
